A biochemical reaction

[Equation]
S-Adenosyl-L-methionine + (4E,8E)-Sphinga-4,8-dienine ceramide <=> S-Adenosyl-L-homocysteine + 9-Methyl-(4E,8E)-sphinga-4,8-dienine ceramide

[Compounds]
- S-Adenosyl-L-methionine (C00019, C15H22N6O5S)
- S-Adenosyl-L-homocysteine (C00021, C14H20N6O5S)
- (4E,8E)-Sphinga-4,8-dienine ceramide (C21022, C19H34NO3R)
- 9-Methyl-(4E,8E)-sphinga-4,8-dienine ceramide (C21165, C20H36NO3R)

[Substrate-product pairs]
- S-Adenosyl-L-methionine / S-Adenosyl-L-homocysteine (RC00003)
- (4E,8E)-Sphinga-4,8-dienine ceramide / 9-Methyl-(4E,8E)-sphinga-4,8-dienine ceramide (RC03385)

This reaction is S-adenosyl-L-methionine:(4E,8E)-sphinga-4,8-dienine ceramide C-methyltransferase.
KEGG reaction R11193

[Enzymes]
- sphingolipid C9-methyltransferase (EC 2.1.1.317)

[Cross-references]
- RHEA: 46807
